MNXR200508: reaction in the MetaNetX namespace

Reaction: chanoclavin epoxide intermediate (MNXM1560140) + NADP(+) (MNXM5) + H2O (WATER) = chanoclavin diene intermediate (MNXM1560141) + H(+) (MNXM1) + O2 (MNXM735438) + NADPH (MNXM738702)
Mass and charge balanced.

The same reaction in each source database:
- MetaCyc RXN-24052: chanoclavin diene intermediate + dioxygen + NADPH + H+ => chanoclavin epoxide intermediate + H2O + NADP+
